MNXR119076: reaction in the MetaNetX namespace

Reaction: N-(3-hydroxybutan-2-yl)acetamide (MNXM148362) + NADP(+) (MNXM5) = N-(3-oxobutan-2-yl)acetamide (MNXM148363) + H(+) (MNXM1) + NADPH (MNXM738702)
Mass and charge balanced.
Compounds:
- N-(3-hydroxybutan-2-yl)acetamide (MNXM148362; metacycM:CPD-15904), C6H13NO2, charge 0, SMILES CC(=O)NC(C)C(C)O
- NADP(+) (MNXM5; chebi:58349), C21H25N7O17P3, charge -3, SMILES NC(=O)C1=CC=C[N+]([C@@H]2O[C@H](COP(=O)([O-])OP(=O)([O-])OC[C@H]3O[C@@H](N4C=NC5=C4N=CN=C5N)[C@H](OP(=O)([O-])[O-])[C@@H]3O)[C@@H](O)[C@H]2O)=C1
- N-(3-oxobutan-2-yl)acetamide (MNXM148363; metacycM:CPD-15903), C6H11NO2, charge 0, SMILES CC(=O)NC(C)C(C)=O
- H(+) (MNXM1; mnx:PROTON), H, charge 1, SMILES [H+]
- NADPH (MNXM738702; chebi:57783), C21H26N7O17P3, charge -4, SMILES NC(=O)C1=CN([C@@H]2O[C@H](COP(=O)([O-])OP(=O)([O-])OC[C@H]3O[C@@H](N4C=NC5=C4N=CN=C5N)[C@H](OP(=O)([O-])[O-])[C@@H]3O)[C@@H](O)[C@H]2O)C=CC1
EC numbers: 1.1.1

The same reaction in each source database:
- MetaCyc RXN-15017: N-(3-hydroxybutan-2-yl)acetamide + NADP+ <= N-(3-oxobutan-2-yl)acetamide + NADPH + H+
- ModelSEED rxn40918: NADP + N-(3-hydroxybutan-2-yl)acetamide = NADPH + H+ + N-(3-oxobutan-2-yl)acetamide
